An enzyme class
Reactions measured:
- 3'-Phosphoadenylyl sulfate + Taurolithocholate <-> Adenosine 3',5'-bisphosphate + Taurolithocholate sulfate
- 3'-Phosphoadenylyl sulfate + 3beta-Hydroxyandrost-5-en-17-one <-> Adenosine 3',5'-bisphosphate + 3beta-Hydroxyandrost-5-en-17-one 3-sulfate

EC 2.8.2.14, bile-salt sulfotransferase (SABIO-RK enzyme)
Other names: 3'-phosphoadenylyl-sulfate:glycolithocholate sulfotransferase; BAST I; bile acid:3'-phosphoadenosine-5'-phosphosulfate sulfotransferase; bile salt:3'phosphoadenosine-5'-phosphosulfate:sulfotransferase; bile acid sulfotransferase I; glycolithocholate sulfotransferase
Class: Transferases > Transferring sulfur-containing groups > Sulfotransferases